EC 3.2.1.99, arabinan endo-1,5-alpha-L-arabinanase (SABIO-RK enzyme)
Other names: 5-alpha-L-arabinan 5-alpha-L-arabinanohydrolase; endo-1,5-alpha-L-arabinanase; endo-alpha-1,5-arabanase; endo-arabanase; 1,5-alpha-L-arabinan 1,5-alpha-L-arabinanohydrolase; arabinan endo-1,5-alpha-L-arabinosidase (misleading)
Class: Hydrolases > Glycosidases > Hydrolysing O-glycosyl compounds

Reactions measured:
- H2O + Arabinotetraose <-> Arabinose + Arabinotriose
- H2O + alpha-L-Arabinan <-> L-Arabinose + alpha-L-Arabinan